MHC class I-related protein
KEGG ortholog K07985
Symbol: MIC

[Pathways]
  Natural killer cell mediated cytotoxicity (map04650)
  Kaposi sarcoma-associated herpesvirus infection (map05167)

[Genes in model organisms]
  Homo sapiens (human): MICA, MICB

[References]
  Bahram S et al. A second lineage of mammalian major histocompatibility complex class I genes. Proc Natl Acad Sci U S A 91:6259-63 (1994) PMID:8022771
